MNXR201132: reaction in the MetaNetX namespace

Reaction: adenosine 3',5'-bisphosphate (MNXM1103458) + estrone 3-O-(3-sulfo-beta-D-glucuronate) (MNXM1372840) + H(+) (MNXM1) = estrone 3-O-(beta-D-glucuronate) (MNXM1104134) + 3'-phosphoadenylyl sulfate (MNXM1104555)
Mass and charge balanced.

The same reaction in each source database:
- Rhea 68676: estrone 3-O-(beta-D-glucuronate) + 3'-phosphoadenylyl sulfate = estrone 3-O-(3-sulfo-beta-D-glucuronate) + adenosine 3',5'-bisphosphate + H(+)
